Air Pollutants (part 36 of 49)
Mus musculus, Comparative Toxicogenomics Database, MeSH D000393

- [Air Pollutants results in increased abundance of Ozone] which results in decreased expression of RGS5 mRNA (PMID 27106289, 34911549)
- [Air Pollutants results in increased abundance of [Ozone co-treated with Soot]] which results in decreased expression of RGS9 mRNA (PMID 34911549)
- [Air Pollutants results in increased abundance of [Ozone co-treated with Soot]] which results in decreased expression of RHBDF1 mRNA (PMID 34911549)
- [Air Pollutants results in increased abundance of Particulate Matter] which results in increased expression of RHBDF1 mRNA (PMID 32579111)
- [Air Pollutants results in increased abundance of Particulate Matter] which results in increased expression of RHBDF2 mRNA (PMID 36008994)
- [Air Pollutants results in increased abundance of [Ozone co-treated with Soot]] which results in increased expression of RHBDL2 mRNA (PMID 34911549)
- [Air Pollutants results in increased abundance of Ozone] which results in increased expression of RHBDL2 mRNA (PMID 34911549)
- [Air Pollutants results in increased abundance of [Ozone co-treated with Soot]] which results in decreased expression of RHBG mRNA (PMID 34911549)
- [Air Pollutants results in increased abundance of [Ozone co-treated with Soot]] which results in decreased expression of RHEBL1 mRNA (PMID 34911549)
- [Air Pollutants results in increased abundance of Ozone] which results in decreased expression of RHEBL1 mRNA (PMID 27106289)
- [Air Pollutants results in increased abundance of Particulate Matter] which results in increased expression of RHOA mRNA (PMID 32579111)
- [Air Pollutants results in increased abundance of [Ozone co-treated with Soot]] which results in decreased expression of RHOB mRNA (PMID 34911549)
- [Air Pollutants results in increased abundance of Ozone] which results in decreased expression of RHOB mRNA (PMID 34911549)
- [Air Pollutants results in increased abundance of Particulate Matter] which results in increased expression of RHOBTB2 mRNA (PMID 32579111)
- [Air Pollutants results in increased abundance of Particulate Matter] which results in increased expression of RHOC mRNA (PMID 36008994)
- [Air Pollutants results in increased abundance of [Ozone co-treated with Soot]] which results in increased expression of RHOD mRNA (PMID 34911549)
- [Air Pollutants results in increased abundance of [Ozone co-treated with Soot]] which results in increased expression of RHOF mRNA (PMID 34911549)
- [Air Pollutants results in increased abundance of Ozone] which results in increased expression of RHOF mRNA (PMID 34911549)
- [Air Pollutants results in increased abundance of [Ozone co-treated with Soot]] which results in decreased expression of RHOJ mRNA (PMID 34911549)
- [Air Pollutants results in increased abundance of Ozone] which results in decreased expression of RHOJ mRNA (PMID 34911549)
- [Air Pollutants results in increased abundance of Particulate Matter] which results in decreased expression of RHOU mRNA (PMID 32636363)
- [Air Pollutants results in increased abundance of Particulate Matter] which results in decreased expression of RHPN2 mRNA (PMID 29883952)
- [Air Pollutants results in increased abundance of [Ozone co-treated with Soot]] which results in increased expression of RIBC1 mRNA (PMID 34911549)
- [Air Pollutants results in increased abundance of [Ozone co-treated with Soot]] which results in decreased expression of RIC8A mRNA (PMID 34911549)
- [Air Pollutants results in increased abundance of Particulate Matter] which results in increased expression of RIDA mRNA (PMID 32579111)
- [Air Pollutants results in increased abundance of Particulate Matter] which results in increased expression of RIGI mRNA (PMID 36008994)
- [Air Pollutants results in increased abundance of [Ozone co-treated with Soot]] which results in increased expression of RIIAD1 mRNA (PMID 34911549)
- [Air Pollutants results in increased abundance of Particulate Matter] which results in increased expression of RIMBP2 mRNA (PMID 32579111)
- [Air Pollutants results in increased abundance of [Ozone co-treated with Soot]] which results in decreased expression of RIMOC1 mRNA (PMID 34911549)
- [Air Pollutants results in increased abundance of Ozone] which results in increased expression of RIMS3 mRNA (PMID 34911549)
- [Air Pollutants results in increased abundance of Particulate Matter] which results in increased expression of RIMS4 mRNA (PMID 32579111)
- [Air Pollutants results in increased abundance of [Ozone co-treated with Soot]] which results in increased expression of RIN1 mRNA (PMID 34911549)
- [Air Pollutants results in increased abundance of Ozone] which results in increased expression of RIN1 mRNA (PMID 34911549)
- [Air Pollutants results in increased abundance of Soot] which results in increased expression of RIN3 mRNA (PMID 34911549)
- [Air Pollutants results in increased abundance of Ozone] which results in increased expression of RIPK4 mRNA (PMID 34911549)
- [Air Pollutants results in increased abundance of Particulate Matter] which results in increased expression of RIPK4 mRNA (PMID 29883952)
- [Air Pollutants results in increased abundance of [Ozone co-treated with Soot]] which results in decreased expression of RIPOR1 mRNA (PMID 34911549)
- [Air Pollutants results in increased abundance of [Ozone co-treated with Soot]] which results in decreased expression of RIPOR2 mRNA (PMID 34911549)
- [Air Pollutants results in increased abundance of Ozone] which results in decreased expression of RIPOR2 mRNA (PMID 34911549)
- [Air Pollutants results in increased abundance of Ozone] which results in decreased expression of RIPPLY3 mRNA (PMID 27106289)
- [Air Pollutants results in increased abundance of Ozone] which results in decreased expression of RIT1 mRNA (PMID 34911549)
- [Air Pollutants results in increased abundance of Particulate Matter] which results in increased expression of RIT2 mRNA (PMID 32579111)
- [Air Pollutants results in increased abundance of Ozone] which results in decreased expression of RLBP1 mRNA (PMID 27106289)
- [Air Pollutants results in increased abundance of [Ozone co-treated with Soot]] which results in increased expression of RMI2 mRNA (PMID 34911549)
- [Air Pollutants results in increased abundance of Particulate Matter] which results in increased expression of RMI2 mRNA (PMID 29883952)
- [Air Pollutants results in increased abundance of Particulate Matter] which results in increased expression of RMND1 mRNA (PMID 29883952)
- [Air Pollutants results in increased abundance of Particulate Matter] which results in decreased expression of RNASE1 mRNA (PMID 32579111)
- [[Air Pollutants results in increased abundance of Particulate Matter] which co-treated with Ovalbumin] results in increased expression of RNASE2A mRNA (PMID 32846909)
- [Air Pollutants results in increased abundance of [Ozone co-treated with Soot]] which results in decreased expression of RNASE4 mRNA (PMID 34911549)
- [Air Pollutants results in increased abundance of Ozone] which results in decreased expression of RNASE4 mRNA (PMID 34911549)
- [Air Pollutants results in increased abundance of [Ozone co-treated with Soot]] which results in increased expression of RNASEH2A mRNA (PMID 34911549)
- [Air Pollutants results in increased abundance of [Ozone co-treated with Soot]] which results in increased expression of RNASEH2B mRNA (PMID 34911549)
- [Air Pollutants results in increased abundance of Ozone] which results in increased expression of RNASEH2B mRNA (PMID 34911549)
- [Air Pollutants results in increased abundance of Soot] which results in increased expression of RNASEL mRNA (PMID 34911549)
- [Air Pollutants results in increased abundance of Particulate Matter] which results in increased expression of RND1 mRNA (PMID 34356074, 36008994)
- [Air Pollutants results in increased abundance of [Ozone co-treated with Soot]] which results in decreased expression of RND2 mRNA (PMID 34911549)
- [Air Pollutants results in increased abundance of Particulate Matter] which results in increased expression of RNF123 mRNA (PMID 32579111)
- [Air Pollutants results in increased abundance of [Ozone co-treated with Soot]] which results in decreased expression of RNF125 mRNA (PMID 34911549)
- [Air Pollutants results in increased abundance of [Ozone co-treated with Soot]] which results in increased expression of RNF128 mRNA (PMID 34911549)
- [Air Pollutants results in increased abundance of Particulate Matter] which results in increased expression of RNF13 mRNA (PMID 32579111)
- [Air Pollutants results in increased abundance of Particulate Matter] which results in increased expression of RNF138 mRNA (PMID 32579111)
- [Air Pollutants results in increased abundance of [Ozone co-treated with Soot]] which results in decreased expression of RNF144A mRNA (PMID 34911549)
- [Air Pollutants results in increased abundance of Ozone] which results in decreased expression of RNF144A mRNA (PMID 27106289)
- [Air Pollutants results in increased abundance of [Ozone co-treated with Soot]] which results in increased expression of RNF149 mRNA (PMID 34911549)
- [Air Pollutants results in increased abundance of Ozone] which results in increased expression of RNF149 mRNA (PMID 34911549)
- [Air Pollutants results in increased abundance of Ozone] which results in increased expression of RNF150 mRNA (PMID 27106289)
- [Air Pollutants results in increased abundance of Particulate Matter] which results in increased expression of RNF157 mRNA (PMID 32579111)
- [Air Pollutants results in increased abundance of [Ozone co-treated with Soot]] which results in decreased expression of RNF167 mRNA (PMID 34911549)
- [Air Pollutants results in increased abundance of Ozone] which results in decreased expression of RNF167 mRNA (PMID 34911549)
- [Air Pollutants results in increased abundance of Particulate Matter] which results in increased expression of RNF19B mRNA (PMID 36008994)
- [Air Pollutants results in increased abundance of Particulate Matter] which results in increased expression of RNF208 mRNA (PMID 32579111)
- [Air Pollutants results in increased abundance of [Ozone co-treated with Soot]] which results in decreased expression of RNF213 mRNA (PMID 34911549)
- [Air Pollutants results in increased abundance of Ozone] which results in decreased expression of RNF213 mRNA (PMID 34911549)
- [Air Pollutants results in increased abundance of [Ozone co-treated with Soot]] which results in increased expression of RNF227 mRNA (PMID 34911549)
- [Air Pollutants results in increased abundance of [Ozone co-treated with Soot]] which results in increased expression of RNF26 mRNA (PMID 34911549)
- [Air Pollutants results in increased abundance of Ozone] which results in increased expression of RNF26 mRNA (PMID 34911549)
- [Air Pollutants results in increased abundance of [Ozone co-treated with Soot]] which results in increased expression of RNF32 mRNA (PMID 34911549)
- [Air Pollutants results in increased abundance of [Ozone co-treated with Soot]] which results in increased expression of RNF39 mRNA (PMID 34911549)
- [Air Pollutants results in increased abundance of Ozone] which results in increased expression of RNF39 mRNA (PMID 34911549)
- [Air Pollutants results in increased abundance of Particulate Matter] which results in increased expression of RNF7 mRNA (PMID 32579111)
- [Air Pollutants results in increased abundance of Particulate Matter] which results in increased expression of RNFT2 mRNA (PMID 32579111)
- [Air Pollutants results in increased abundance of [Ozone co-treated with Soot]] which results in increased expression of RNLS mRNA (PMID 34911549)
- [Air Pollutants results in increased abundance of Ozone] which results in increased expression of RNLS mRNA (PMID 34911549)
- [Air Pollutants results in increased abundance of Particulate Matter] which results in increased expression of RNPEPL1 mRNA (PMID 32579111)
- [Air Pollutants results in increased abundance of Particulate Matter] which results in increased expression of RNPS1 mRNA (PMID 32579111)
- [Air Pollutants results in increased abundance of Particulate Matter] which results in increased expression of RNU12 mRNA (PMID 29883952)
- [Air Pollutants results in increased abundance of Particulate Matter] which affects the expression of RNU2-10 mRNA (PMID 32636363)
- [Air Pollutants results in increased abundance of [Ozone co-treated with Soot]] which results in decreased expression of ROBO2 mRNA (PMID 34911549)
- [Air Pollutants results in increased abundance of Particulate Matter] which results in increased expression of ROBO3 mRNA (PMID 32579111)
- [Air Pollutants results in increased abundance of [Ozone co-treated with Soot]] which results in decreased expression of ROBO4 mRNA (PMID 34911549)
- [Air Pollutants results in increased abundance of Ozone] which results in decreased expression of ROBO4 mRNA (PMID 34911549)
- [Air Pollutants results in increased abundance of [Ozone co-treated with Soot]] which results in increased expression of ROPN1L mRNA (PMID 34911549)
- [Air Pollutants results in increased abundance of Ozone] which results in increased expression of ROPN1L mRNA (PMID 34911549)
- [Air Pollutants results in increased abundance of [Ozone co-treated with Soot]] which results in decreased expression of ROR2 mRNA (PMID 34911549)
- [Air Pollutants results in increased abundance of [Ozone co-treated with Soot]] which results in decreased expression of RORA mRNA (PMID 34911549)
- [Air Pollutants results in increased abundance of [Ozone co-treated with Soot]] which results in increased expression of RORC mRNA (PMID 34911549)
- [Air Pollutants results in increased abundance of Particulate Matter] which results in increased expression of RORC mRNA (PMID 33241196)
- [Air Pollutants results in increased abundance of Particulate Matter] which results in increased expression of RPA1 mRNA (PMID 32579111)
- [Air Pollutants results in increased abundance of [Ozone co-treated with Soot]] which results in increased expression of RPA2 mRNA (PMID 34911549)
- [Air Pollutants results in increased abundance of [Ozone co-treated with Soot]] which results in increased expression of RPA3 mRNA (PMID 34911549)
- [Air Pollutants results in increased abundance of Particulate Matter] which results in increased expression of RPAP1 mRNA (PMID 32579111)
- [Air Pollutants results in increased abundance of [Ozone co-treated with Soot]] which results in increased expression of RPF2 mRNA (PMID 34911549)
- [Air Pollutants results in increased abundance of Particulate Matter] which results in increased expression of RPF2 mRNA (PMID 32579111)
- [Air Pollutants results in increased abundance of [Ozone co-treated with Soot]] which results in increased expression of RPGR mRNA (PMID 34911549)
- [Air Pollutants results in increased abundance of Ozone] which results in decreased expression of RPGRIP1L mRNA (PMID 27106289)
- [Air Pollutants results in increased abundance of Particulate Matter] which results in increased expression of RPL10 mRNA (PMID 32579111)
- [Air Pollutants results in increased abundance of Particulate Matter] which results in increased expression of RPL12 mRNA (PMID 32579111)
- [Air Pollutants results in increased abundance of [Ozone co-treated with Soot]] which results in increased expression of RPL13A mRNA (PMID 34911549)
- [Air Pollutants results in increased abundance of [Ozone co-treated with Soot]] which results in increased expression of RPL14-PS1 mRNA (PMID 34911549)
- [Air Pollutants results in increased abundance of Ozone] which results in increased expression of RPL14-PS1 mRNA (PMID 34911549)
- [Air Pollutants results in increased abundance of [Ozone co-treated with Soot]] which results in decreased expression of RPL15-PS3 mRNA (PMID 34911549)
- [Air Pollutants results in increased abundance of Particulate Matter] which results in increased expression of RPL17 mRNA (PMID 32579111)
- [Air Pollutants results in increased abundance of [Ozone co-treated with Soot]] which results in increased expression of RPL22L1 mRNA (PMID 34911549)
- [Air Pollutants results in increased abundance of Particulate Matter] which results in increased expression of RPL22L1 mRNA (PMID 32579111)
- [Air Pollutants results in increased abundance of Particulate Matter] which results in increased expression of RPL27A mRNA (PMID 32579111)
- [Air Pollutants results in increased abundance of Particulate Matter] which results in increased expression of RPL30 mRNA (PMID 32579111)
- [Air Pollutants results in increased abundance of Particulate Matter] which results in increased expression of RPL31 mRNA (PMID 32579111)
- [Air Pollutants results in increased abundance of Particulate Matter] which results in increased expression of RPL31-PS12 mRNA (PMID 32579111)
- [Air Pollutants results in increased abundance of Particulate Matter] which results in increased expression of RPL32L mRNA (PMID 32579111)
- [Air Pollutants results in increased abundance of Particulate Matter] which results in increased expression of RPL34-PS1 mRNA (PMID 29883952)
- [Air Pollutants results in increased abundance of Particulate Matter] which results in increased expression of RPL39 mRNA (PMID 32579111)
- [Air Pollutants results in increased abundance of Particulate Matter] which results in increased expression of RPL4 mRNA (PMID 32579111)
- [Air Pollutants results in increased abundance of [Ozone co-treated with Soot]] which results in increased expression of RPL41 mRNA (PMID 34911549)
- [Air Pollutants results in increased abundance of Particulate Matter] which results in increased expression of RPL41 mRNA (PMID 29883952)
- [Air Pollutants results in increased abundance of Particulate Matter] which results in increased expression of RPL6 mRNA (PMID 29883952)
- [Air Pollutants results in increased abundance of Particulate Matter] which results in decreased expression of RPL7A-PS8 mRNA (PMID 29883952)
- [Air Pollutants results in increased abundance of Particulate Matter] which results in increased expression of RPL9 mRNA (PMID 32579111)
- [Air Pollutants results in increased abundance of Ozone] which results in decreased expression of RPRML mRNA (PMID 34911549)
- [Air Pollutants results in increased abundance of Particulate Matter] which results in increased expression of RPS10 mRNA (PMID 32579111)
- [Air Pollutants results in increased abundance of Ozone] which results in increased expression of RPS13-PS1 mRNA (PMID 34911549)
- [Air Pollutants results in increased abundance of Soot] which results in increased expression of RPS13-PS1 mRNA (PMID 34911549)
- [Air Pollutants results in increased abundance of Particulate Matter] which results in increased expression of RPS14 mRNA (PMID 32579111)
- [Air Pollutants results in increased abundance of Particulate Matter] which results in increased expression of RPS15A-PS6 mRNA (PMID 32579111)
- [Air Pollutants results in increased abundance of [Ozone co-treated with Soot]] which results in increased expression of RPS2 mRNA (PMID 34911549)
- [Air Pollutants results in increased abundance of Particulate Matter] which results in increased expression of RPS23 mRNA (PMID 32579111)
- [Air Pollutants results in increased abundance of Particulate Matter] which results in increased expression of RPS24 mRNA (PMID 32579111)
- [Air Pollutants results in increased abundance of Particulate Matter] which results in increased expression of RPS25 mRNA (PMID 32579111)
- [Air Pollutants results in increased abundance of Particulate Matter] which results in increased expression of RPS26 mRNA (PMID 32579111)
- [Air Pollutants results in increased abundance of Particulate Matter] which results in increased expression of RPS27 mRNA (PMID 32579111)
- [Air Pollutants results in increased abundance of [Ozone co-treated with Soot]] which results in increased expression of RPS27L mRNA (PMID 34911549)
- [Air Pollutants results in increased abundance of Particulate Matter] which results in increased expression of RPS27L mRNA (PMID 29883952, 32579111)
- [Air Pollutants results in increased abundance of Particulate Matter] which results in increased expression of RPS3A1 mRNA (PMID 32579111)
- [Air Pollutants results in increased abundance of Particulate Matter] which results in increased expression of RPS4X mRNA (PMID 32579111)
- [Air Pollutants results in increased abundance of Particulate Matter] which results in increased expression of RPS6 mRNA (PMID 32579111)
- [Air Pollutants results in increased abundance of Particulate Matter] which results in decreased expression of RPS6KA1 mRNA (PMID 29883952)
- [Air Pollutants results in increased abundance of [Ozone co-treated with Soot]] which results in decreased expression of RPS6KA2 mRNA (PMID 34911549)
- [Air Pollutants results in increased abundance of Particulate Matter] which results in increased expression of RPS6KA4 mRNA (PMID 32579111)
- [Air Pollutants results in increased abundance of Ozone] which results in increased expression of RPS6KB1 mRNA (PMID 27106289)
- [Air Pollutants results in increased abundance of Particulate Matter] which results in increased expression of RPS6KB2 mRNA (PMID 32579111)
- [Air Pollutants results in increased abundance of Particulate Matter] which results in increased expression of RPS7 mRNA (PMID 32579111)
- [Air Pollutants results in increased abundance of Particulate Matter] which results in increased expression of RPS9 mRNA (PMID 32579111)
- [[Air Pollutants results in increased abundance of Particulate Matter] which co-treated with Ovalbumin] results in increased expression of RPTN mRNA (PMID 32846909)
- [Air Pollutants results in increased abundance of Particulate Matter] which results in increased expression of RPTOR mRNA (PMID 32579111)
- [Air Pollutants results in increased abundance of Particulate Matter] which results in decreased expression of RPTOROS mRNA (PMID 32579111)
- [Air Pollutants results in increased abundance of Particulate Matter] which results in decreased expression of RRAGB mRNA (PMID 29883952)
- [Air Pollutants results in increased abundance of Particulate Matter] which results in increased expression of RRAGD mRNA (PMID 32780721)
- [Air Pollutants results in increased abundance of Particulate Matter] which results in increased expression of RREB1 mRNA (PMID 32579111, 32780721)
- [Air Pollutants results in increased abundance of [Ozone co-treated with Soot]] which results in increased expression of RRM1 mRNA (PMID 34911549)
- [Air Pollutants results in increased abundance of Ozone] which results in increased expression of RRM1 mRNA (PMID 34911549)
- [Air Pollutants results in increased abundance of Particulate Matter] which results in decreased expression of RRM1 mRNA (PMID 36008994)
- [Air Pollutants results in increased abundance of [Ozone co-treated with Soot]] which results in increased expression of RRM2 mRNA (PMID 34911549)
- [Air Pollutants results in increased abundance of Ozone] which results in increased expression of RRM2 mRNA (PMID 34911549)
- [Air Pollutants results in increased abundance of Particulate Matter] which results in decreased expression of RRM2 mRNA (PMID 36008994)
- [Air Pollutants results in increased abundance of [Ozone co-treated with Soot]] which results in increased expression of RRP12 mRNA (PMID 34911549)
- [Air Pollutants results in increased abundance of Ozone] which results in increased expression of RRP12 mRNA (PMID 34911549)
- [Air Pollutants results in increased abundance of Ozone] which results in increased expression of RRP1B mRNA (PMID 34911549)
- [Air Pollutants results in increased abundance of Ozone] which results in decreased expression of RRP7A mRNA (PMID 27106289)
- [Air Pollutants results in increased abundance of [Ozone co-treated with Soot]] which results in increased expression of RRP8 mRNA (PMID 34911549)
- [Air Pollutants results in increased abundance of [Ozone co-treated with Soot]] which results in decreased expression of RSAD2 mRNA (PMID 34911549)
- [Air Pollutants results in increased abundance of Ozone] which results in decreased expression of RSAD2 mRNA (PMID 34911549)
- [Air Pollutants results in increased abundance of Particulate Matter] which results in increased expression of RSAD2 mRNA (PMID 36008994)
- [Air Pollutants results in increased abundance of Soot] which results in increased expression of RSAD2 mRNA (PMID 34911549)
- [Air Pollutants results in increased abundance of Particulate Matter] which results in increased expression of RSKR mRNA (PMID 32579111)
- [Air Pollutants results in increased abundance of [Ozone co-treated with Soot]] which results in increased expression of RSPH1 mRNA (PMID 34911549)
- [Air Pollutants results in increased abundance of [Ozone co-treated with Soot]] which results in increased expression of RSPH3B mRNA (PMID 34911549)
- [Air Pollutants results in increased abundance of [Ozone co-treated with Soot]] which results in increased expression of RSPH9 mRNA (PMID 34911549)
- [Air Pollutants results in increased abundance of Ozone] which results in decreased expression of RSPO1 mRNA (PMID 27106289, 34911549)
- [Air Pollutants results in increased abundance of Ozone] which results in increased expression of RSPO2 mRNA (PMID 27106289)
- [Air Pollutants results in increased abundance of Ozone] which results in decreased expression of RSRP1 mRNA (PMID 34911549)
- [Air Pollutants results in increased abundance of Ozone] which results in decreased expression of RTL5 mRNA (PMID 34911549)
- [Air Pollutants results in increased abundance of [Ozone co-treated with Soot]] which results in decreased expression of RTL8A mRNA (PMID 34911549)
- [Air Pollutants results in increased abundance of Ozone] which results in decreased expression of RTL8A mRNA (PMID 34911549)
- [Air Pollutants results in increased abundance of [Ozone co-treated with Soot]] which results in decreased expression of RTL8B mRNA (PMID 34911549)
- [Air Pollutants results in increased abundance of [Ozone co-treated with Soot]] which results in decreased expression of RTL8C mRNA (PMID 34911549)
- [Air Pollutants results in increased abundance of Ozone] which results in decreased expression of RTL8C mRNA (PMID 34911549)
- [Air Pollutants results in increased abundance of [Ozone co-treated with Soot]] which results in decreased expression of RTN1 mRNA (PMID 34911549)
- [Air Pollutants results in increased abundance of Ozone] which results in decreased expression of RTN1 mRNA (PMID 34911549)
- [Air Pollutants results in increased abundance of [Ozone co-treated with Soot]] which results in decreased expression of RTN2 mRNA (PMID 34911549)
- [Air Pollutants results in increased abundance of Ozone] which results in decreased expression of RTN2 mRNA (PMID 34911549)
- [Air Pollutants results in increased abundance of [Ozone co-treated with Soot]] which results in increased expression of RTN4R mRNA (PMID 34911549)
- [Air Pollutants results in increased abundance of Particulate Matter] which results in increased expression of RTN4R mRNA (PMID 32579111)
- [Air Pollutants results in increased abundance of Particulate Matter] which results in increased expression of RTN4RL1 mRNA (PMID 32579111)
- [Air Pollutants results in increased abundance of Particulate Matter] which results in increased expression of RTN4RL2 mRNA (PMID 32579111)
- [Air Pollutants results in increased abundance of [Ozone co-treated with Soot]] which results in decreased expression of RUBCNL mRNA (PMID 34911549)
- [Air Pollutants results in increased abundance of Ozone] which results in decreased expression of RUBCNL mRNA (PMID 34911549)
- [Air Pollutants results in increased abundance of Particulate Matter] which results in decreased expression of RUFY1 mRNA (PMID 29883952)
- [Air Pollutants results in increased abundance of Ozone] which results in increased expression of RUFY4 mRNA (PMID 34911549)
- [Air Pollutants results in increased abundance of Soot] which results in increased expression of RUFY4 mRNA (PMID 34911549)
- [Air Pollutants results in increased abundance of [Ozone co-treated with Soot]] which results in increased expression of RUNDC3A mRNA (PMID 34911549)
- [Air Pollutants results in increased abundance of Particulate Matter] which results in increased expression of RUNX1T1 mRNA (PMID 32579111)
- [Air Pollutants results in increased abundance of Particulate Matter] which results in increased expression of RUNX2 mRNA (PMID 32579111)
- [Air Pollutants results in increased abundance of [Ozone co-treated with Soot]] which results in decreased expression of RUNX3 mRNA (PMID 34911549)
- [Air Pollutants results in increased abundance of Ozone] which results in decreased expression of RUSC1 mRNA (PMID 34911549)
- [Air Pollutants results in increased abundance of [Ozone co-treated with Soot]] which results in decreased expression of RUSC2 mRNA (PMID 34911549)
- [Air Pollutants results in increased abundance of Particulate Matter] which results in increased expression of RUSC2 mRNA (PMID 32579111)
- [Air Pollutants results in increased abundance of Particulate Matter] which results in increased expression of RUSF1 mRNA (PMID 32579111)
- [Air Pollutants results in increased abundance of [Ozone co-treated with Soot]] which results in increased expression of RUVBL1 mRNA (PMID 34911549)
- [Air Pollutants results in increased abundance of [Ozone co-treated with Soot]] which results in increased expression of RUVBL2 mRNA (PMID 34911549)
- [Air Pollutants results in increased abundance of Particulate Matter] which results in decreased expression of RXFP2 mRNA (PMID 29883952)
- [Air Pollutants results in increased abundance of Particulate Matter] which results in decreased expression of RXRA mRNA (PMID 34416640)
